A glycan

[Properties]
Mass: 1273
Composition: (GalNAc)2 (GlcA)3 (S)4

Name of this glycan: (GalNAc)2 (GlcA)3 (S)4
KEGG glycan G03654

[Cross-references]
CCSD
GlyTouCan: G52906VK
JCGGDB: JCGG-STR010330
